Flumioxazin: biotransformation pathway (enviPath, EAWAG-SOIL)

In conclusion, degradation of flumioxazin in soil under aerobic condition occurs by oxidation and dealkylation of the propynyl group to form 482-CA and IMOXA which can be hydrolysed to THPA in equilibrium with delta-TPA. A second pathway involves hydrolysis of flumioxazin to 482-HA which can be hydrolysed to APF and to THPA in equilibrium with delta-TPA. No metabolite is found in significant amount. The THP moiety is highly mineralised (up to 55 %) and forms low amounts of bound residue (< 30 %). The phenyl moiety is moderately mineralised (up to 14 %) and forms large amounts of bound residue (up to 74 %). Extraction of bound residue with acetonitrile - hydrochloric acid releases several unidentified radioactive compounds and about half of the bound radioactivity is associated to humic substances.